Operon: dsbG
Organism: Escherichia coli K-12 MG1655
Source: RegulonDB 14.5
Location: 637827-638573, reverse strand
Promoter sequences: the transcription start is the capital letter

Genes in order:
1. dsbG (b0604): protein sulfenic acid reductase and chaperone DsbG

Transcription units:
- dsbG, from promoter dsbGp, start -227 from dsbG, sequence aagttttaccttacaaccttcgtaagacaactttgtgaactttgcaccgccagcggcgatAaaaagtaaaatggccccctt; activated by OxyR. Weak evidence, PMID 11443092.
